EC 3.1.1.81: quorum-quenching N-acyl-homoserine lactonase (BRENDA) (part 1 of 7)
KEGG pathways: Aminobenzoate degradation; Microbial metabolism in diverse environments
MetaCyc pathways: cyclohexanol degradation; paraoxon degradation

Dong, Y.H.; Gusti, A.R.; Zhang, Q.; Xu, J.L.; Zhang, L.H. Identification of quorum-quenching N-acyl homoserine lactonases from Bacillus species (2002), Appl. Environ. Microbiol., 68, 1754-1759.
Organisms: Bacillus cereus, Bacillus mycoides, no activity in Bacillus fusiformis, no activity in Bacillus sphaericus, Bacillus sp. (in: Bacteria), Bacillus thuringiensis
Protein: aiiA-COT1 (Q8RPW9) (gene aiiA from Bacillus sp. strain COT1; strains 240B1 and COT1) [Bacillus sp. (in: Bacteria)]; aiiA (A3FJ64), aiiA-B20 (Q8RJA0), aiiA-B18 (Q8RPW5), aiiA-B17 (Q8RPW6) (aiiA (A3FJ64): aiiA from strain B1; several subspecies and strains, overview; aiiA (A3FJ64): aiiA from strain B2; several subspecies and strains, overview; aiiA-B20 (Q8RJA0): aiiA from strain B20; several subspecies and strains, overview; aiiA-B18 (Q8RPW5): aiiA from strain B18; several subspecies and strains, overview; aiiA-B17 (Q8RPW6): aiiA from strain B17; several subspecies and strains, overview) [Bacillus thuringiensis]
Natural substrates and products: N-acyl-(S)-homoserine lactone + H2O -> N-acyl-(S)-homoserine (the enzyme AiiA inactivates the acylhomoserine lactone quorum-sensing signal and attenuates the virulence bacteria on plants) [Bacillus cereus, Bacillus mycoides, Bacillus sp. (in: Bacteria), Bacillus thuringiensis]
Substrates and products: N-acyl-(S)-homoserine lactone + H2O -> N-acyl-(S)-homoserine (the acylhomoserine lactones are inducers of quorum-sensing signaling) [Bacillus cereus, Bacillus mycoides, Bacillus sp. (in: Bacteria), Bacillus thuringiensis]
Metals and ions: Zn2+ (metallohydrolase containing the conserved zinc-binding motif) [Bacillus cereus, Bacillus mycoides, Bacillus thuringiensis]; Zn2+ (metallohydrolase containing the conserved zinc-binding motif, residues H106, H109, D108, and H169 of the strain 240B1 enzyme are required for Zn2+ binding and full enzyme activity, overview) [Bacillus sp. (in: Bacteria)]
Variants: D191S (site-directed mutagenesis, mutation of a zinc-binding motif residue, inactive mutant) [Bacillus sp. (in: Bacteria)]; D236S (site-directed mutagenesis, the mutation does not affect the enzyme activity) [Bacillus sp. (in: Bacteria)]; H235S (site-directed mutagenesis, the mutation does not affect the enzyme activity) [Bacillus sp. (in: Bacteria)]
Temperature optimum: 28 °C (in vivo assay at) [Bacillus cereus, Bacillus mycoides, Bacillus sp. (in: Bacteria), Bacillus thuringiensis]
Cloning: gene aiiA, DNA and amino acid sequence determination and analysis, expression in Escherichia coli strain DH5alpha [Bacillus cereus, Bacillus mycoides, Bacillus sp. (in: Bacteria), Bacillus thuringiensis]
Names used: AHL lactonase [Bacillus cereus, Bacillus mycoides, Bacillus sp. (in: Bacteria), Bacillus thuringiensis]; AHL-inactivating enzyme [Bacillus cereus, Bacillus mycoides, Bacillus sp. (in: Bacteria), Bacillus thuringiensis]; AHL-lactonase [Bacillus sp. (in: Bacteria), Bacillus thuringiensis]; quorum-quenching N-acyl homoserine lactonase [Bacillus cereus, Bacillus mycoides, Bacillus sp. (in: Bacteria), Bacillus thuringiensis]

Lee, S.J.; Park, S.Y.; Lee, J.J.; Yum, D.Y.; Koo, B.T.; Lee, J.K. Genes encoding the N-acyl homoserine lactone-degrading enzyme are widespread in many subspecies of Bacillus thuringiensis (2002), Appl. Environ. Microbiol., 68, 3919-3924.
Organisms: Bacillus sp. (in: Bacteria), Bacillus sp. (in: Bacteria) IBN35, Bacillus thuringiensis, Bacillus thuringiensis serovar kurstaki
Protein: aiiA (Q9L8R8) (isolated from soil, gene aiiA) [Bacillus sp. (in: Bacteria), Bacillus sp. (in: Bacteria) IBN35]; aiiA (Q7B8C0), aiiA (Q7B8C1), aiiA (Q7B8C2), aiiA (Q7B8C3), aiiA (Q7B8C4), aiiA (Q7B8C5), aiiA (Q8KI79), aiiA (Q8KTW4), aiiA (Q8KTW5), aiiA (Q8KTW6), aiiA (Q8KTW7), aiiA (Q8KTW8), aiiA (Q8KTW9), aiiA (Q8KTX0), aiiA (Q8KTX1) (aiiA (Q7B8C0): serovar thompsoni, gene aiiA; aiiA (Q7B8C1): serovar morrisoni, gene aiiA; aiiA (Q7B8C2): serovar israelensis, gene aiiA; aiiA (Q7B8C3): serovarindiana, gene aiiA; aiiA (Q7B8C4): serovar darmstadiensis, gene aiiA; aiiA (Q7B8C5): serovar aizawai, gene aiiA; aiiA (Q8KI79): serovar alesti, gene aiiA; aiiA (Q8KTW4): serovar tolworthi, gene aiiA; aiiA (Q8KTW5): serovar toumanoffi, gene aiiA; aiiA (Q8KTW6): serovar subtoxicus/entomocitus, gene aiiA; aiiA (Q8KTW7): serovar pakistani, gene aiiA; aiiA (Q8KTW8): serovar ostriniae, gene aiiA; aiiA (Q8KTW9): serovar kyushuensis, gene aiiA; aiiA (Q8KTX0): serovar galleriae, gene aiiA; aiiA (Q8KTX1): serovar canadensis, gene aiiA) [Bacillus thuringiensis]; aiiA (P0CJ63) (serovar kurstaki, gene aiiA) [Bacillus thuringiensis serovar kurstaki]
Natural substrates and products: N-acyl-(S)-homoserine lactone + H2O -> N-acyl-(S)-homoserine (the enzyme AiiA inactivates the acylhomoserine lactone quorum-sensing signal and attenuates the virulence of Erwinia carotovora strain IBN98 on Solanum tuberosum, acylhomoserine lactones are autoinducers of quorum-sensing signaling) [Bacillus thuringiensis serovar kurstaki, Bacillus thuringiensis, Bacillus sp. (in: Bacteria), Bacillus sp. (in: Bacteria) IBN35]
Substrates and products: N-3-oxohexanoyl-L-homoserine lactone + H2O -> N-3-oxohexanoyl-L-homoserine [Bacillus thuringiensis serovar kurstaki, Bacillus thuringiensis, Bacillus sp. (in: Bacteria), Bacillus sp. (in: Bacteria) IBN35]
pH optimum: 6.5 (in vivo assay at) [Bacillus thuringiensis serovar kurstaki, Bacillus thuringiensis, Bacillus sp. (in: Bacteria)]
Temperature optimum: 37 °C (in vivo assay at) [Bacillus thuringiensis serovar kurstaki, Bacillus thuringiensis, Bacillus sp. (in: Bacteria)]
Cloning: gene aiiA, DNA and amino acid sequence determination and analysis, phylogenetic dendogram, subcloning and overexpression in Escherichia coli strain DH5alpha and BL21(DE3) [Bacillus thuringiensis]; gene aiiA, DNA and amino acid sequence determination and analysis, phylogenetic dendrogram, subcloning and overexpression in Escherichia coli strain DH5alpha and BL21(DE3) [Bacillus thuringiensis serovar kurstaki, Bacillus thuringiensis, Bacillus sp. (in: Bacteria)]
Names used: AiiA-like protein [Bacillus thuringiensis serovar kurstaki, Bacillus thuringiensis, Bacillus sp. (in: Bacteria)]

Carlier, A.; Uroz, S.; Smadja, B.; Fray, R.; Latour, X.; Dessaux, Y.; Faure, D. The Ti plasmid of Agrobacterium tumefaciens harbors an attM-paralogous gene, aiiB, also encoding N-acyl homoserine lactonase activity (2003), Appl. Environ. Microbiol., 69, 4989-4993.
Organisms: Agrobacterium tumefaciens, Agrobacterium tumefaciens C58 / ATCC 33970
Protein: genes attM, aiiB, and aiiC encoding the three isozymes AttM, AiiB, and AiiC, the Ti plasmid harbors the attM-paralogous gene aiiB, also encoding N-acyl homoserine lactonase [Agrobacterium tumefaciens, Agrobacterium tumefaciens C58 / ATCC 33970]
Natural substrates and products: N-3-oxooctanoyl-L-homoserine lactone + H2O -> N-3-oxooctanoyl-L-homoserine [Agrobacterium tumefaciens, Agrobacterium tumefaciens C58 / ATCC 33970]; N-acyl-(S)-homoserine lactone + H2O -> N-acyl-(S)-homoserine (the isozymes AttM, AiiB, and AiiC inactivate the acylhomoserine lactone quorum-sensing signaling and attenuate the virulence of Erwinia carotovora subsp. atroseptica strain 6276 on Solanum tuberosum, function and regulation of quorum-sensing signaling, overview) [Agrobacterium tumefaciens, Agrobacterium tumefaciens C58 / ATCC 33970]; N-hexanoyl-L-homoserine lactone + H2O -> N-hexanoyl-L-homoserine [Agrobacterium tumefaciens, Agrobacterium tumefaciens C58 / ATCC 33970]
KM: kinetics [Agrobacterium tumefaciens]
pH optimum: 6.5 (in vivo assay at) [Agrobacterium tumefaciens]
Temperature optimum: 25 °C (in vivo assay at) [Agrobacterium tumefaciens]
Cloning: genes attM, aiiB, and aiiC, DNA and amino acid sequence determination and analysis, expression in Escherichia coli [Agrobacterium tumefaciens]
Names used: AiiB [Agrobacterium tumefaciens]; AiiC [Agrobacterium tumefaciens]; AttM [Agrobacterium tumefaciens]; N-acyl homoserine lactonase [Agrobacterium tumefaciens]; N-acyl homoserine lactone hydrolase [Agrobacterium tumefaciens]

Ulrich, R.L. Quorum quenching: Enzymatic disruption of N-acylhomoserine lactone-mediated bacterial communication in Burkholderia thailandensis (2004), Appl. Environ. Microbiol., 70, 6173-6180.
Organisms: Bacillus anthracis, Bacillus anthracis Ames, Bacillus cereus, Bacillus cereus A24
Protein: Ames strain [Bacillus anthracis, Bacillus anthracis Ames]; gene aiiA [Bacillus cereus, Bacillus cereus A24]
Variants: expression of AiiA lactonase in Burkholderia thailandensis completely abolishes the accumulation of N-decanoyl-L-homoserine lactone and N-octanoyl-L-homoserine lactone, reduces N-hexanoyl-L-homoserine lactone levels, alters both swarming and twitching motility, causes a significant increase in generation time, and affects carbon metabolism, but the AHL lactonase activity does not enhance beta-hemolytic activity in the transgenic bacteria, overview [Bacillus anthracis]; expression of AiiA lactonase in Burkholderia thailandensis reduces the concentrations of N-decanoyl-L-homoserine lactone, N-octanoyl-L-homoserine lactone, and N-hexanoyl-L-homoserine lactone, alters both swarming and twitching motility, and caused fluctuations in carbon utilization, but the AHL lactonase activity does not enhance beta-hemolytic activity in the transgenic bacteria, overview [Bacillus cereus]
Cloning: functional expression of AiiA lactonase in Burkholderia thailandensis [Bacillus cereus, Bacillus anthracis]
Names used: AHL-degrading enzyme [Bacillus cereus, Bacillus anthracis]; AiiA lactonase [Bacillus cereus, Bacillus anthracis]

Wopperer, J.; Cardona, S.T.; Huber, B.; Jacobi, C.A.; Valvano, M.A.; Eberl, L. A quorum-quenching approach to investigate the conservation of quorum-sensing-regulated functions within the Burkholderia cepacia complex (2006), Appl. Environ. Microbiol., 72, 1579-1587.
Organisms: Bacillus sp. (in: Bacteria), Bacillus sp. (in: Bacteria) 240B1
Protein: isolated from soil, gene aiiA [Bacillus sp. (in: Bacteria), Bacillus sp. (in: Bacteria) 240B1]
Natural substrates and products: N-acyl-(S)-homoserine lactone + H2O -> N-acyl-(S)-homoserine (N-acylhomoserine lactones, AHL, regulate protease production, swarming motility, biofilm formation, and Caenorhabditis elegans killing efficiency in most strains of the Burkholderia complex organisms, which is inhibited by Bacillus AHL lactonase acting as a quorum-quenching enzyme) [Bacillus sp. (in: Bacteria), Bacillus sp. (in: Bacteria) 240B1]
Substrates and products: N-acyl-(S)-homoserine lactone + H2O -> N-acyl-(S)-homoserine [Bacillus sp. (in: Bacteria), Bacillus sp. (in: Bacteria) 240B1]
Cloning: gene aiiA, expression in Burkholderia cepacia, an organism of the Burkholderia complex, from a broad-host range plasmid, the expression abolishes or greatly reduces the accumulation of N-acyl-homoserine lactone molecules in the Burkholderia cepacia complex strains, phenotype, overview [Bacillus sp. (in: Bacteria)]
Names used: AiiA lactonase [Bacillus sp. (in: Bacteria)]

Thomas, P.W.; Stone, E.M.; Costello, A.L.; Tierney, D.L.; Fast, W. The quorum-quenching lactonase from Bacillus thuringiensis is a metalloprotein (2005), Biochemistry, 44, 7559-7569.
Organisms: Bacillus thuringiensis serovar kurstaki, Bacillus thuringiensis serovar kurstaki 4A3, Bacillus thuringiensis serovar kurstaki BGSC 4A3
Protein: aiiA (P0CJ63) (aiiA (P0CJ63): gene aiiA) [Bacillus thuringiensis serovar kurstaki]; aiiA (P0CJ63) [Bacillus thuringiensis serovar kurstaki 4A3]; aiiA (P0CJ63) (gene aiiA) [Bacillus thuringiensis serovar kurstaki BGSC 4A3]
Natural substrates and products: N-acyl homoserine lactone quorum-sensing signals are the vital elements of bacterial quorum-sensing systems, which regulate diverse biological functions, including virulence [Bacillus thuringiensis serovar kurstaki, Bacillus thuringiensis serovar kurstaki 4A3, Bacillus thuringiensis serovar kurstaki BGSC 4A3]
Substrates and products: N-hexanoyl-(S)-homoserine lactone -> N-hexanoyl-(S)-homoserine [Bacillus thuringiensis serovar kurstaki, Bacillus thuringiensis serovar kurstaki 4A3, Bacillus thuringiensis serovar kurstaki BGSC 4A3]; N-hexanoyl-(S)-homoserine lactone + H2O -> N-hexanoyl-(S)-homoserine (no activity with N-hexanoyl-(R)-homoserine lactone) [Bacillus thuringiensis serovar kurstaki, Bacillus thuringiensis serovar kurstaki 4A3, Bacillus thuringiensis serovar kurstaki BGSC 4A3]
Metals and ions: Zn2+ (dinuclear form, 2 Zn2+ ions per enzyme molecule, preparation of the apoenzyme, which is inactive, and reconstitution with Zn2+ at pH 7.1 restoring about 60% of native enzyme activity, metal content determination, overview) [Bacillus thuringiensis serovar kurstaki]; Zn2+ (the enzyme is a metalloprotein) [Bacillus thuringiensis serovar kurstaki]
KM: steady-state kinetics, different enzyme constitutions [Bacillus thuringiensis serovar kurstaki]; 6.7 mM for N-hexanoyl-(S)-homoserine lactone (pH 7.4, 28°C, purified detagged recombinant enzyme) [Bacillus thuringiensis serovar kurstaki]
kcat: 117 s-1 for N-hexanoyl-(S)-homoserine lactone (pH 7.4, 28°C, purified detagged recombinant enzyme) [Bacillus thuringiensis serovar kurstaki]
Subunits: x * 29000, SDS-PAGE [Bacillus thuringiensis serovar kurstaki]; x * 29000, recombinant detagged enzyme, SDS-PAGE [Bacillus thuringiensis serovar kurstaki]
Molecular weight: 29000 Da (x * 29000, SDS-PAGE) [Bacillus thuringiensis serovar kurstaki]; 29000 Da (x * 29000, recombinant detagged enzyme, SDS-PAGE) [Bacillus thuringiensis serovar kurstaki]
pH optimum: 7.4 (assay at) [Bacillus thuringiensis serovar kurstaki]
Temperature optimum: 28 °C (assay at) [Bacillus thuringiensis serovar kurstaki]
Cloning: expression in Escherichia coli strain DH5alpha [Bacillus thuringiensis serovar kurstaki]; gene aiiA, expression in Escherichia coli strain DH5alpha fused to the maltose binding protein with the TEV protease cleavage site ENLYFQ*G [Bacillus thuringiensis serovar kurstaki]
Purification: recombinant maltose binding protein-fusion enzyme from Escherichia coli strain DH5alpha to over 95% purity, the fusion tag is cleaved off by TEV protease, the detagged enzyme is purified by DEAE ion exchange chromatography, and amylose affinity chromatography to remove traces of MBP, further purification by hydrophobic interaction chromatography in presence of 1.6-2.0 M ammonium sulfate, and dialysis [Bacillus thuringiensis serovar kurstaki]
Names used: AHL lactonase [Bacillus thuringiensis serovar kurstaki]; quorum-quenching lactonase [Bacillus thuringiensis serovar kurstaki]

Kim, M.H.; Kang, H.O.; Kang, B.S.; Kim, K.J.; Choi, W.C.; Oh, T.K.; Lee, C.H.; Lee, J.K. Crystallization and preliminary crystallographic analysis of Bacillus thuringiensis AHL-lactonase (2005), Biochim. Biophys. Acta, 1750, 5-8.
Organisms: Bacillus thuringiensis serovar kurstaki
Protein: aiiA (P0CJ63) (gene aiiA)
Natural substrates and products: N-acyl homoserine lactone, AHL, quorum-sensing signals are the vital elements of bacterial quorum-sensing systems, which regulate diverse biological functions, including virulence and biofilm formation of Gram-negative bacteria, the enzyme deactivates the signaling by degradation of AHLs via lactone ring hydrolysis
Crystal structure: purified detagged recombinant native and selenomethionine-labeled enzyme, sitting drop vapour diffusison method, 7 mg/ml protein in 20 mM Tris-HCl, pH 7.5, mixed with and equilibrated against the reservoir solution containing 0.1 M Tris-HCl, pH 8.0, 30% PEG 4000, and 0.2 M MgCl2, 21°C, 5 days, X-ray diffraction structure determination and analysis at 2.0 A resolution
Cloning: gene aiiA, expression of His6-tagged maltose binding protein-fusion enzyme with the TEV protease cleavage site in Escherichia coli strain XL 1-Blue
Purification: recombinant His6-tagged maltose binding protein-fusion enzyme from Escherichia coli strain XL 1-Blue by amylose and nickel affinity chromatography and gel filtration, the fusion tag is cleaved off by TEV protease
Names used: AHL-degrading enzyme; AHL-lactonase

Yang, F.; Wang, L.H.; Wang, J.; Dong, Y.H.; Hu, J.Y.; Zhang, L.H. Quorum quenching enzyme activity is widely conserved in the sera of mammalian species (2005), FEBS Lett., 579, 3713-3717.
Organisms: Bos taurus, Bos taurus aiiA, Capra hircus, Capra hircus aiiA, Equus caballus, Equus caballus aiiA, Homo sapiens, Homo sapiens aiiA, Mus musculus, Mus musculus aiiA, Oryctolagus cuniculus, Oryctolagus cuniculus aiiA, no activity in Gallus gallus
Protein: aiiA [Bos taurus, Bos taurus aiiA, Capra hircus, Capra hircus aiiA, Equus caballus, Equus caballus aiiA, Homo sapiens, Homo sapiens aiiA, Mus musculus, Mus musculus aiiA, Oryctolagus cuniculus, Oryctolagus cuniculus aiiA]
Natural substrates and products: acyl-homoserine lactone quorum-sensing signals play a key role in synchronizing virulence gene expression during bloodstream infections of mammals, the enzyme inactivates the AHL signaling by hydrolysis of the lacton ring thus acting as quorum-quenching enzyme [Oryctolagus cuniculus, Oryctolagus cuniculus aiiA]; acyl-homoserine lactone quorum-sensing signals play a key role in synchronizing virulence gene expression during bloodstream infections of mammals, the enzyme inactivates the AHL signaling by hydrolysis of the lactone ring thus acting as quorum-quenching enzyme [Mus musculus, Homo sapiens, Bos taurus, Capra hircus, Equus caballus, Capra hircus aiiA, Mus musculus aiiA, Homo sapiens aiiA, Bos taurus aiiA, Equus caballus aiiA]; N-3-oxododecanoyl-L-homoserine lactone + H2O -> N-3-oxododecanoyl-L-homoserine [Mus musculus, Homo sapiens, Bos taurus, Oryctolagus cuniculus, Capra hircus, Equus caballus, Capra hircus aiiA, Mus musculus aiiA, Oryctolagus cuniculus aiiA, Homo sapiens aiiA, Bos taurus aiiA, Equus caballus aiiA]
Substrates and products: substrate specificity, N-butanoyl-L-homoserine lactone is a poor substrate [Oryctolagus cuniculus, Oryctolagus cuniculus aiiA]; N-3-oxodecanoyl-L-homoserine lactone + H2O -> N-3-oxodecanoyl-L-homoserine (high activity) [Oryctolagus cuniculus]; N-3-oxododecanoyl-L-homoserine lactone + H2O -> N-3-oxododecanoyl-L-homoserine (best substrate) [Oryctolagus cuniculus, Oryctolagus cuniculus aiiA]; N-3-oxohexanoyl-L-homoserine lactone + H2O -> N-3-oxohexanoyl-L-homoserine [Oryctolagus cuniculus]; N-3-oxooctanoyl-L-homoserine lactone + H2O -> N-3-oxooctanoyl-L-homoserine [Oryctolagus cuniculus, Oryctolagus cuniculus aiiA]; N-decanoyl-L-homoserine lactone + H2O -> N-decanoyl-L-homoserine (high activity) [Oryctolagus cuniculus]; N-hexanoyl-L-homoserine lactone + H2O -> N-hexanoyl-L-homoserine [Oryctolagus cuniculus]; N-octanoyl-L-homoserine lactone + H2O -> N-octanoyl-L-homoserine [Oryctolagus cuniculus]
Metals and ions: Ca2+ (activates, required) [Mus musculus, Homo sapiens, Bos taurus, Oryctolagus cuniculus, Capra hircus, Equus caballus]; no activation by Mg2+, Mn2+, Fe2+, Zn2+, Co2+, Cu2+, and Pb2+ [Oryctolagus cuniculus]
Inhibitors (-): EDTA (in vitro and in serum) [Oryctolagus cuniculus]
Specific activity: 0.012 µmol/min/mg (serum) [Homo sapiens]; 0.013 µmol/min/mg (serum) [Bos taurus, Capra hircus]; 0.014 µmol/min/mg (serum) [Equus caballus]; 0.016 µmol/min/mg (serum) [Mus musculus]; 0.017 µmol/min/mg (serum, substrate N-3-oxododecanoyl-L-homoserine lactone) [Oryctolagus cuniculus]
Source tissue: serum [Mus musculus, Homo sapiens, Bos taurus, Oryctolagus cuniculus, Capra hircus, Equus caballus]
pH optimum: 7.4 (assay at) [Mus musculus, Homo sapiens, Bos taurus, Oryctolagus cuniculus, Capra hircus, Equus caballus]
Temperature optimum: 37 °C (assay at) [Mus musculus, Homo sapiens, Bos taurus, Oryctolagus cuniculus, Capra hircus, Equus caballus]
Thermal stability: 95 °C (inactivation within 3 min) [Oryctolagus cuniculus]
Names used: AHL-lactonase [Mus musculus, Homo sapiens, Bos taurus, Oryctolagus cuniculus, Capra hircus, Equus caballus]; AiiA [Mus musculus, Homo sapiens, Bos taurus, Oryctolagus cuniculus, Capra hircus, Equus caballus]; lactonase-like enzyme [Mus musculus, Homo sapiens, Bos taurus, Oryctolagus cuniculus, Capra hircus, Equus caballus]

Wang, L.H.; Weng, L.X.; Dong, Y.H.; Zhang, L.H. Specificity and enzyme kinetics of the quorum-quenching N-acyl homoserine lactone lactonase (AHL-lactonase) (2004), J. Biol. Chem., 279, 13645-13651.
Organisms: Bacillus sp. (in: Bacteria)
Reaction and mechanism: an N-acyl-L-homoserine lactone + H2O = an N-acyl-L-homoserine (residues H106, D108, and H109, as well as H169 are important for catalytic activity)
Natural substrates and products: N-acyl homoserine lactone quorum-sensing signals are the vital elements of bacterial quorum-sensing systems, which regulate diverse biological functions, including virulence; N-acyl-(S)-homoserine lactone + H2O -> N-acyl-(S)-homoserine (the enzyme AiiA inactivates the acylhomoserine lactone quorum-sensing signal and attenuates the virulence of Erwinia carotovora, acylhomoserine lactones are autoinducers of quorum-sensing signaling, mechanism)
Substrates and products: substrate specificity, poor activity with non-acyl lactones and no activity with non-cyclic esters, but strong activity with all N-acyl-(S)-homoserine lactones of different chain length and nature, the amide group and the ketone at C1 position of the substrate's acyl chain might be important for substrate-enzyme interaction, overview; N-3-hydroxybutanoyl-L-homoserine lactone + H2O -> N-3-hydroxybutanoyl-L-homoserine; N-3-oxobutanoyl-L-homoserine lactone + H2O -> N-3-oxobutanoyl-L-homoserine; N-3-oxodecanoyl-L-homoserine lactone + H2O -> N-3-oxodecanoyl-L-homoserine (high activity); N-3-oxododecanoyl-L-homoserine lactone + H2O -> N-3-oxododecanoyl-L-homoserine; N-3-oxohexanoyl-L-homoserine lactone + H2O -> N-3-oxohexanoyl-L-homoserine; N-3-oxooctanoyl-L-homoserine lactone + H2O -> N-3-oxooctanoyl-L-homoserine (high activity); N-butanoyl-L-homoserine lactone + H2O -> N-butanoyl-L-homoserine (high activity); N-decanoyl-L-homoserine lactone + H2O -> N-decanoyl-L-homoserine (high activity); N-hexanoyl-L-homoserine lactone + H2O -> N-hexanoyl-L-homoserine (best substrate); N-octanoyl-L-homoserine lactone + H2O -> N-octanoyl-L-homoserine (high activity)
Metals and ions: no effect by Mg2+, Ca2+, Mn2+, Co2+, Ni2+, Zn2+, and Cd2+, the enzyme contains the putative zinc-binding motif 104HXHXDH109, but is no metallohydrolase since it does not contain and require Zn2+ or other metal ions, only trace amounts of Zn2+, the 104HXHXDH109 sequence is a catalytic motif of the AHL-lactonase
Activators (+): enzyme is not affected by EDTA, 2,2'-bipyridine, and o-phenanthroline at 2 mM
Inhibitors (-): Ag+ (complete inhibition at 0.2 mM); Cr2+ (72% inhibition at 2 mM); Cu2+ (complete inhibition at 0.2 mM); Fe2+ (48% inhibition at 2 mM); enzyme is not affected by EDTA, 2,2'-bipyridine, and o-phenanthroline at 2 mM; Pb2+ (67% inhibition at 2 mM)
KM: kinetics and thermodynamics; 0.0014 mM for N-3-oxodecanoyl-L-homoserine lactone (pH 7.4, 22°C, recombinant wild-type enzyme); 0.0023 mM for N-3-oxooctanoyl-L-homoserine lactone (pH 7.4, 22°C, recombinant wild-type enzyme); 0.0026 mM for N-octanoyl-L-homoserine lactone (pH 7.4, 22°C, recombinant wild-type enzyme); 0.003 mM for N-3-oxohexanoyl-L-homoserine lactone (pH 7.4, 22°C, recombinant wild-type enzyme); 0.0038 mM for N-hexanoyl-L-homoserine lactone (pH 7.4, 22°C, recombinant wild-type enzyme); 0.0047 mM for N-3-oxobutanoyl-L-homoserine lactone (pH 7.4, 22°C, recombinant wild-type enzyme); 0.0051 mM for N-butanoyl-L-homoserine lactone (pH 7.4, 22°C, recombinant wild-type enzyme); 0.0075 mM for N-3-hydroxybutanoyl-L-homoserine lactone (pH 7.4, 22°C, recombinant wild-type enzyme)
kcat: 20.2 s-1 for N-3-oxodecanoyl-L-homoserine lactone (pH 7.4, 22°C, recombinant wild-type enzyme); 22.2 s-1 for N-3-oxooctanoyl-L-homoserine lactone (pH 7.4, 22°C, recombinant wild-type enzyme); 22.7 s-1 for N-3-oxohexanoyl-L-homoserine lactone (pH 7.4, 22°C, recombinant wild-type enzyme); 27.5 s-1 for N-octanoyl-L-homoserine lactone (pH 7.4, 22°C, recombinant wild-type enzyme); 28.6 s-1 for N-3-oxobutanoyl-L-homoserine lactone (pH 7.4, 22°C, recombinant wild-type enzyme); 29.3 s-1 for N-3-hydroxybutanoyl-L-homoserine lactone (pH 7.4, 22°C, recombinant wild-type enzyme); 35.7 s-1 for N-hexanoyl-L-homoserine lactone (pH 7.4, 22°C, recombinant wild-type enzyme); 37.6 s-1 for N-butanoyl-L-homoserine lactone (pH 7.4, 22°C, recombinant wild-type enzyme)
Variants: D108S (site-directed mutagenesis, the mutant shows no activity, and altered secondary structure); H106S (site-directed mutagenesis, the mutant shows 53.5% of wild-type enzyme activity, and altered secondary structure); H109S (site-directed mutagenesis, the mutant shows no activity, and altered secondary structure); H169S (site-directed mutagenesis, the mutant shows 53.1% of wild-type enzyme activity, and altered secondary structure)
Subunits: analysis of secondary wild-type and mutant enzyme structures, comparison, overview
pH optimum: 8 (broad optimum of pH 7.0 to pH 9.0)
pH range: 6-9 (complete loss of activity at pH 5.5 and above pH 9.0, pH-profile)
Temperature optimum: 22 °C (assay at)
Temperature range: 6-37 °C
pI: 4.7
Thermal stability: 37 °C (purified recombinant wild-type enzyme, completely stable below); 45 °C (purified recombinant wild-type enzyme, inactivation, 2 h)
Storage: 4°C or 21°C, purified recombinant enzyme, 10 days, 99% remaining activity
Cloning: gene aiiA, expression of wild-type and mutant enzymes in Escherichia coli as GST-tagged proteins
Purification: recombinant GST-tagged wild-type and mutant enzymes from Escherichia coli by glutathione affinity chromatography
Names used: AHL-lactonase; quorum-quenching enzyme; quorum-quenching N-acyl homoserine lactone lactonase

Park, S.Y.; Lee, S.J.; Oh, T.K.; Oh, J.W.; Koo, B.T.; Yum, D.Y.; Lee, J.K. AhlD, an N-acylhomoserine lactonase in Arthrobacter sp., and predicted homologues in other bacteria (2003), Microbiology, 149, 1541-1550.
Organisms: Arthrobacter sp., Arthrobacter sp. IBN110, Klebsiella pneumoniae, Klebsiella pneumoniae KCTC 2241 / ATCC 25306
Protein: ahlD (Q7X3T2) (gene ahlD) [Arthrobacter sp., Arthrobacter sp. IBN110]; ahlK (Q7X477) (gene ahlK) [Klebsiella pneumoniae, Klebsiella pneumoniae KCTC 2241 / ATCC 25306]
Reaction and mechanism: an N-acyl-L-homoserine lactone + H2O = an N-acyl-L-homoserine (hydrolysis of the lactone ring) [Arthrobacter sp., Klebsiella pneumoniae]
Natural substrates and products: quorum-sensing is a signaling mechanism, that controls diverse biological functions, including virulence, via N-acylhomoserine lactone signal molecules in Gram-negative bacteria, overview [Arthrobacter sp., Klebsiella pneumoniae, Arthrobacter sp. IBN110, Klebsiella pneumoniae KCTC 2241 / ATCC 25306]; N-acyl-(S)-homoserine lactone + H2O -> N-acyl-(S)-homoserine (the enzyme AiiA inactivates the acylhomoserine lactone quorum-sensing signal and attenuates the virulence of Erwinia carotovora strain N98) [Arthrobacter sp., Arthrobacter sp. IBN110]; N-acyl-(S)-homoserine lactone + H2O -> N-acyl-(S)-homoserine (the enzyme AiiA inactivates the acylhomoserine lactone quorum-sensing signal and attenuates the virulence of pathogenic bacteria) [Klebsiella pneumoniae, Klebsiella pneumoniae KCTC 2241 / ATCC 25306]
Substrates and products: N-3-oxododecanoyl-L-homoserine lactone + H2O -> N-3-oxododecanoyl-L-homoserine [Arthrobacter sp., Arthrobacter sp. IBN110]; N-3-oxohexanoyl-L-homoserine lactone + H2O -> N-3-oxohexanoyl-L-homoserine [Arthrobacter sp., Klebsiella pneumoniae, Klebsiella pneumoniae KCTC 2241 / ATCC 25306]; N-butanoyl-L-homoserine lactone + H2O -> N-butanoyl-L-homoserine [Arthrobacter sp.]; N-decanoyl-L-homoserine lactone + H2O -> N-decanoyl-L-homoserine [Arthrobacter sp., Arthrobacter sp. IBN110]; N-hexanoyl-L-homoserine lactone + H2O -> N-hexanoyl-L-homoserine [Klebsiella pneumoniae, Klebsiella pneumoniae KCTC 2241 / ATCC 25306]; N-hexanoyl-L-homoserine lactone + H2O -> N-hexanoyl-L-homoserine (product: product analysis of recombinant enzyme expressed in Escherichia coli strain JM109) [Arthrobacter sp., Arthrobacter sp. IBN110]; N-octanoyl-L-homoserine lactone + H2O -> N-octanoyl-L-homoserine [Arthrobacter sp.]
Source tissue: culture condition:N-3-oxododecanoyl-L-homoserine lactone/ammonium chloride-grown cell [Arthrobacter sp., Klebsiella pneumoniae]
Subunits: x * 30000, native enzyme, SDS-PAGE, x * 36000, recombinant enzyme, SDS-PAGE [Arthrobacter sp.]; AhlD contains the conserved HXDH-H-D motif required for full enzyme activity [Arthrobacter sp.]
Molecular weight: 30000 Da (x * 30000, native enzyme, SDS-PAGE, x * 36000, recombinant enzyme, SDS-PAGE) [Arthrobacter sp.]; 36000 Da (x * 30000, native enzyme, SDS-PAGE, x * 36000, recombinant enzyme, SDS-PAGE) [Arthrobacter sp.]
Stability: the enzyme is instable during purification [Arthrobacter sp.]
Cloning: gene ahlD, DNA and amino acid sequence determination and analysis, expression in Escherichia coli strains DH5alpha, BL21(DE3) as His-tagged enzyme, and JM109 [Arthrobacter sp.]; gene ahlK, DNA and amino acid sequence determination and analysis, expression in Escherichia coli strain JM109 [Klebsiella pneumoniae]
Purification: partially from strain IBN110 by ammonium sulfate fractionation and two steps of ion exchange chromatography, full purification failed due to enzyme instability [Arthrobacter sp.]
Names used: acyl homoserine degrading enzyme [Arthrobacter sp.]; AHL-degrading enzyme [Arthrobacter sp., Klebsiella pneumoniae]; AHLase [Arthrobacter sp., Klebsiella pneumoniae]; AhlD [Arthrobacter sp.]; AhlK [Klebsiella pneumoniae]; N-acylhomoserine lactonase [Arthrobacter sp., Klebsiella pneumoniae]

Lin, Y.H.; Xu, J.L.; Hu, J.; Wang, L.H.; Ong, S.L.; Leadbetter, J.R.; Zhang, L.H. Acyl-homoserine lactone acylase from Ralstonia strain XJ12B represents a novel and potent class of quorum-quenching enzymes (2003), Mol. Microbiol., 47, 849-860.
Organisms: Ralstonia sp.
Protein: isolated from a mixed-species biofilm
Natural substrates and products: the enzyme is involved in inactivation of N-acylhomoserine lactone signaling in regulation of infection and virulence functions
Names used: AHL lactonase; AHL-lactonase; the enzyme belongs to the quorum-quenching enzymes; N-acyl-homoserine lactonase; N-acyl-homoserine lactone lactonase; quorum-quenching enzyme

Dong, Y.H.; Wang, L.H.; Xu, J.L.; Zhang, H.B.; Zhang, X.F.; Zhang, L.H. Quenching quorum-sensing-dependent bacterial infection by an N-acyl homoserine lactonase (2001), Nature, 411, 813-817.
Organisms: Bacillus sp. (in: Bacteria), Bacillus sp. (in: Bacteria) 240B1
Protein: aiiA (Q9L8R8) (isolated from soil, gene aiiA) [Bacillus sp. (in: Bacteria), Bacillus sp. (in: Bacteria) 240B1]
Natural substrates and products: N-acyl-(S)-homoserine lactone + H2O -> N-acyl-(S)-homoserine (the enzyme AiiA inactivates the acylhomoserine lactone quorum-sensing signal and attenuates the virulence of Erwinia carotovora, acylhomoserine lactones are autoinducers of quorum-sensing signaling, the inhibition of which is a feasible approach for prevention of bacterial infection) [Bacillus sp. (in: Bacteria), Bacillus sp. (in: Bacteria) 240B1]
Substrates and products: the substrate N-acyl-L-homoserine lactones show negligible enzyme-independent delactonization [Bacillus sp. (in: Bacteria), Bacillus sp. (in: Bacteria) 240B1]; N-3-oxododecanoyl-L-homoserine lactone + H2O -> N-3-oxododecanoyl-L-homoserine (the substrate regulates production of virulence determinants of the human pathogen Pseudomonas aeruginosa; product: product identification by mass spectrometry) [Bacillus sp. (in: Bacteria), Bacillus sp. (in: Bacteria) 240B1]; N-3-oxohexanoyl-L-homoserine lactone + H2O -> N-3-oxohexanoyl-L-homoserine (product: product identification by mass spectrometry) [Bacillus sp. (in: Bacteria), Bacillus sp. (in: Bacteria) 240B1]; N-3-oxooctanoyl-L-homoserine lactone + H2O -> N-3-oxooctanoyl-L-homoserine (the substrate controls Ti plasmid conjugal transfer in Agrobacterium tumefaciens; product: product identification by mass spectrometry) [Bacillus sp. (in: Bacteria), Bacillus sp. (in: Bacteria) 240B1]; N-butanoyl-L-homoserine lactone + H2O -> N-butanoyl-L-homoserine (the substrate regulates production of virulence determinants of the human pathogen Pseudomonas aeruginosa; product: product identification by mass spectrometry) [Bacillus sp. (in: Bacteria)]
Variants: construction of transgenic Solanum tuberosum and Nicotiana tabacum plants via Agrobacterium tumefaciens transfection with Bacillus sp. gene aiiA inserted into their genome, the transgenic plants express the recombinant aiiA gene and show increased AHL-lactonase activity compared to the wild-type plants, as well as enhanced resistance to plant pathogen Erwinia carotovora, the recombinant enzyme might be trapped in microsomes [Bacillus sp. (in: Bacteria)]
Cloning: expression of GST-tagged AiiA containing a thrombin cleavage site in Escherichia coli strain DH5alpha, construction of transgenic Solanum tuberosum and Nicotiana tabacum plants expressing gene aiiA [Bacillus sp. (in: Bacteria)]
Purification: recombinant GST-tagged AiiA from Escherichia coli strain DH5alpha by glutathione affinity chromatography, the GST-atg is cleaved off by thrombin [Bacillus sp. (in: Bacteria)]
Names used: AHL-lactonase [Bacillus sp. (in: Bacteria)]; delactonase [Bacillus sp. (in: Bacteria)]; N-acyl homoserine lactonase [Bacillus sp. (in: Bacteria)]; quorum-quenching enzyme [Bacillus sp. (in: Bacteria)]